A KEGG ortholog group

[Reactions catalysed]
  (19E)-Geissoschizine + [Reduced NADPH---hemoprotein reductase] + Oxygen <=> Polyneuridine aldehyde + [Oxidized NADPH---hemoprotein reductase] + 2 H2O (R05829)

[Pathways]
  Indole alkaloid biosynthesis (map00901)
  Metabolic pathways (map01100)
  Biosynthesis of secondary metabolites (map01110)

[Modules]
  Ajmaline biosynthesis, geissoschizine => ajmaline (M00979)

[Functional classification]
  Enzymes > 1. Oxidoreductases > 1.14  Acting on paired donors, with incorporation or reduction of molecular oxygen > 1.14.19  With oxidation of a pair of donors resulting in the reduction of O2 to two molecules of water > 1.14.19.81  this ortholog

The ortholog described above: polyneuridine aldehyde synthase
KEGG ortholog K27776
Symbol: SBE2
EC: 1.14.19.81

[References]
  Guo J et al. De novo biosynthesis of antiarrhythmic alkaloid ajmaline. Nat Commun 15:457 (2024) doi:10.1038/s41467-024-44797-z
